MNXR186740: reaction in the MetaNetX namespace

Reaction: N-terminal-L-Serine-Histone-H2A (MNXM1091369) + acetyl-CoA (MNXM1104266) = N-terminal-N-Ac-L-Serine-Histone-2A (MNXM1091437) + CoA (MNXM727276)
Not balanced or not checked.
Compounds:
- N-terminal-L-Serine-Histone-H2A (MNXM1091369; seedM:cpd36144), C3H7NO2*, charge 1, SMILES [*]C(=O)[C@@H]([NH3+])CO
- acetyl-CoA (MNXM1104266; chebi:57288), C23H34N7O17P3S, charge -4, SMILES CC(=O)SCCNC(=O)CCNC(=O)[C@H](O)C(C)(C)COP(=O)([O-])OP(=O)([O-])OC[C@H]1O[C@@H](N2C=NC3=C2N=CN=C3N)[C@H](O)[C@@H]1OP(=O)([O-])[O-]
- N-terminal-N-Ac-L-Serine-Histone-2A (MNXM1091437; seedM:cpd36796), C5H8NO3*, charge 0, SMILES [*]C(=O)[C@H](CO)NC(C)=O
- CoA (MNXM727276; chebi:57287), C21H32N7O16P3S, charge -4, SMILES CC(C)(COP(=O)([O-])OP(=O)([O-])OC[C@H]1O[C@@H](N2C=NC3=C2N=CN=C3N)[C@H](O)[C@@H]1OP(=O)([O-])[O-])[C@@H](O)C(=O)NCCC(=O)NCCS

The same reaction in each source database:
- ModelSEED rxn46198: Acetyl-CoA + N-terminal-L-Serine-Histone-H2A = CoA + H+ + N-terminal-N-Ac-L-Serine-Histone-2A
